Compound: 1-OH-Nogalamycinone
KEGG compound C18632

Properties
Formula: C21H18O9
Exact mass: 414.0951
Mol weight: 414.36

Reactions
Nogalavinone <=> 1-OH-Nogalamycinone (R09330)

Pathways
Biosynthesis of type II polyketide products (map01057)
Biosynthesis of secondary metabolites (map01110)

Classification
Lipids > PK  Polyketides > PK13 Aromatic polyketides > PK1305 Anthracyclinones

Cross-references
PubChem: 124489306
